Caption: The role of inhibitors of the complement cascade in SARS‐CoV‐2 infection. SARS CoV‐2 initially affects the respiratory tract and the alveolar cells, via the ACE2 receptors. SARS‐CoV‐2 then may interact directly with MASP2, activating the lectin pathway. The classical and alternative pathways, which are integral parts of the innate antiviral response, are also activated and, in turn activate the C3 fraction of complement, leading to the secretion of C3a and C5a. These anaphylatoxins trigger the cytokine storm, mast cell degranulation, and the activation of leukocytes and the infiltration of these cells into pulmonary alveoli. The complement cascade is also activated via DAMPs, and it renders the lungs more fragile, following the deposition of complement proteins. The inhibition of complement proteins could decrease the severity of pathological conditions in COVID‐19 patients. Adapted from ref. [] with permission.
Paper: Complement cascade in severe forms of COVID‐19: Recent advances in therapy. Nassima Chouaki Benmansour, et al. Eur J Immunol. 2021 Apr 10 ;51(7):1652-1659. PMC8250085, F3
Pathway figure: Complement cascade in severe forms of COVID‐19: Recent advances in therapy
